# insulin promoter factor 1
KEGG ortholog K07594
Symbol: IPF1, PDX1

## Pathways
Insulin secretion (map04911)
Type II diabetes mellitus (map04930)
Maturity onset diabetes of the young (map04950)

## Diseases
Maturity onset diabetes of the young (MODY) (H00410)
Permanent neonatal diabetes mellitus (H00512)
Pancreatic agenesis (H00861)

## Functional classification
KEGG Orthology (KO) > Brite Hierarchies > Protein families: genetic information processing > Transcription factors
Transcription factors > Eukaryotic type > Helix-turn-helix > Homeo domain ANTP: HOXL

## Genes in model organisms
Homo sapiens (human): PDX1
Mus musculus (house mouse): Pdx1
Rattus norvegicus (rat): Pdx1
Danio rerio (zebrafish): pdx1

## References
McKinnon CM and Docherty K. Pancreatic duodenal homeobox-1, PDX-1, a major regulator of beta cell identity and function. Diabetologia 44:1203-14 (2001) doi:10.1007/s001250100628
Stoffel M et al. Localization of human homeodomain transcription factor insulin promoter factor 1 (IPF1) to chromosome band 13q12.1. Genomics 28:125-6 (1995) PMID:7590740
